APH1A (anterior pharynx defective 1 homolog A (C. elegans))
Signalling relations curated in SPIKE. Organism: Homo sapiens.

Member of: APP-cleavage (complex); Gama-secretase (complex); gamma-secretase complex (complex)
Interacts with: PSENEN (IP) [PMID 16189514]; NCSTN (IP) [PMID 18201567]; PSEN2 (IP) [PMID 16189514]; PSEN1 (IP) [PMID 16189514]